gelsenicine
Rattus norvegicus, Comparative Toxicogenomics Database, MeSH C571027

Gelsenicine results in increased expression of protein:
- Gpt (PMID 35018838)

Interactions in context:
- CYP3A4 protein results in increased metabolism of gelsenicine (PMID 35066598)
- CYP3A5 protein results in increased metabolism of gelsenicine (PMID 35066598)

Effects on cell and tissue processes:
- gelsenicine affects calcium ion homeostasis, in Serum (PMID 35018838)
- [gelsenicine affects calcium ion homeostasis] which results in decreased abundance of Calcium, in Serum (PMID 35018838)
- gelsenicine affects chloride ion homeostasis, in Serum (PMID 35018838)
- [gelsenicine affects chloride ion homeostasis] which results in increased abundance of Chlorides, in Serum (PMID 35018838)
- gelsenicine affects sodium ion homeostasis, in Serum (PMID 35018838)
- [gelsenicine affects sodium ion homeostasis] which results in decreased abundance of Sodium, in Serum (PMID 35018838)
